smad4a (ZFIN:ZDB-GENE-990603-8)
GO-CAM causal activity model. Organism: Danio rerio.

Annotated activities:
- smad4a acts causally upstream of or within skeletal muscle tissue development [PMID 27477184]
- smad4a acts causally upstream of or within cardiac muscle tissue development [PMID 27477184]
- smad4a acts causally upstream of or within determination of ventral identity [PMID 24525188]
- smad4a has protein binding; input max; input mgaa [PMID 24525188]
- smad4a has protein binding; input smad1 [PMID 24488494]
- smad4a has protein binding; input smad9 [PMID 24488494]
- smad4a has protein binding; input smad5 [PMID 24488494]
- smad4a has protein binding; input smad2 [PMID 20007318]
- smad4a has sequence-specific DNA binding; input myf5 [PMID 21159776]
Other statements:
- smad4a (contributes to transcription cis-regulatory region binding) [PMID 24525188]
- smad4a (located in nucleus) [PMID 20007318]
- smad4a (part of SMAD protein complex) [PMID 24525188]